Organism: Escherichia coli K-12 MG1655
Source: RegulonDB 14.5
Location: 231122-232549, forward strand
Promoter sequences: the transcription start is the capital letter

Genes in order:
1. yafD (b0209): endonuclease/exonuclease/phosphatase domain-containing protein YafD
2. yafE (b0210): putative S-adenosylmethionine-dependent methyltransferase

Transcription units:
- yafD, yafE, from promoter yafDp (sigma32), start -58 from yafD, sequence gcacttgcttacataacaatatacaattgctcgttgaaagagtgagctaaaatccctataAcagtagaaccctcccgagtg. Weak evidence, PMID 16818608, 34903045.
- yafD, yafE; activated by Nac; repressed by Nac. Weak evidence, PMID 36685725.

Operon: yafDE
